Pathway: phosphatidylethanolamine biosynthesis
Organism: Paraburkholderia xenovorans (strain LB400)

Class: Phospholipid metabolism

Sub-pathway: phosphatidylethanolamine from CDP-diacylglycerol
Step 2 of 2: Phosphatidylserine decarboxylase proenzyme, gene psd (Bxeno_A1216), UniProt Q142I5, EC 4.1.1.65
  a 1,2-diacyl-sn-glycero-3-phospho-L-serine + H(+) = a 1,2-diacyl-sn-glycero-3-phosphoethanolamine + CO2 [RHEA:20828]
  Cofactors: pyruvate
  Location: Cell membrane; Peripheral membrane protein
  Function: Catalyzes the formation of phosphatidylethanolamine (PtdEtn) from phosphatidylserine (PtdSer).
  Evidence for the pathway: by sequence model
